Pathway figure: Repositioning of Antiparasitic Drugs for Tumor Treatment
Paper: Repositioning of Antiparasitic Drugs for Tumor Treatment. Yan-Qi Li, et al. Front Oncol. 2021;11:670804. PMC8117216, F2
Possible Mus musculus genes, matched automatically to the figure's text: Hif1a, Eva1a, Tnf, Tme

Caption: Efficacy of benzimidazole antiparasitic drugs in cancer. Benzimidazoles can cause energy metabolism disorders and reduce cancer cell tolerance to hypoxic environments by (1) inhibiting the expression of HIF-1α and (2) inhibiting sugar intake through the GLUT/AMPK/P53 pathway. Apart from sugar metabolism, benzimidazoles also induce apoptosis by (3) inhibiting microtubule polymerization and (4) ER stress, and (5) promoting MAPK phosphorylation. By affecting numerous autophagy-related proteins (LC3, P62, and EVA1A) and downstream signals related to STAT3, benzimidazole can also cause (6) autophagic cancer cell death. (7) Benzimidazoles reduce the expression of PD-1 and (8) inhibit the accumulation of MDSC in the TME to stimulate antitumor immunity.
